cytokine
Organism: Homo sapiens
Source: Almen2009, functional category of intercellular communication
Parent category: receptor

Members (44):
- CNTFR, CRLF1, CSF2RB, CSF3R, EPOR, GHR, IFNAR1, IFNAR2, IFNGR1, IFNLR1, IL10RA, IL11RA, IL12RB2, IL13RA1, IL13RA2, IL15RA, IL18R1, IL18RAP, IL1R1, IL1R2, IL1RAP, IL1RAPL1, IL1RAPL2, IL1RL1, IL20RA, IL20RB, IL22RA1, IL23R, IL2RA, IL2RG, IL31RA, IL3RA, IL4R, IL5RA, IL6R, IL6ST, IL7R, IL9R, LEPR, LIFR, MPL, OSMR, PRLR, SIGIRR